Organism: Rattus norvegicus

Ligands in cell-cell communication lists:
Cd177: listed by ConnectomeDB2025; inferred from the human pair; PMID 20194726
Cd38 (ADP-ribosyl cyclase/cyclic ADP-ribose hydrolase 1): listed by ConnectomeDB2025; inferred from the human pair; PMID 26407101
Lgals3 (Galectin-3): listed by ConnectomeDB2025; inferred from the human pair; PMID 28364041
Mmp2 (72 kDa type IV collagenase): listed by ConnectomeDB2025; PMID 30793207
[this receptor] (Platelet endothelial cell adhesion molecule): listed by ConnectomeDB2025; inferred from the human pair; PMID 8702505

Receptor: Pecam1
Protein name: Platelet endothelial cell adhesion molecule